Signaling pathways responsible for EMT-induced drug resistance in HCC
Revisiting Treatment Strategies: Addressing Epithelial-to-Mesenchymal Transition-Induced Resistance in Hepatocellular Carcinoma. Roghayeh Naserkhaki, et al. BME Front. 2025 Jun 24;6(NA). PMC12187357, F5

Signaling pathways responsible for EMT-induced drug resistance in HCC. (A) TGF-β signaling pathway induces EMT by prompting β-catenin accumulation in the nucleus and enhancing SMAD2, SMAD4, and SMAD3 expression, which results in sorafenib and doxorubicin resistance in HCC. (B) The EGFR signaling pathway induces drug resistance in HCC by affecting the EMT mechanism through the FAK/PI3K/AKT and H-Ras/Raf/ERK pathways and increasing the phosphorylation of AKT, mTOR, and p70 kinases

Possible Homo sapiens genes, matched automatically to the figure's text: EGFR, EGF, SMAD2, CTNNB1, SMAD3, SMAD4, HRAS, MTOR, CDH1
